Hexameric procyanidins inhibit colorectal cancer cell growth through both redox and non-redox regulation of the epidermal growth factor signaling pathway
Hexameric procyanidins inhibit colorectal cancer cell growth through both redox and non-redox regulation of the epidermal growth factor signaling pathway. Elena Daveri, et al. Redox Biol. 2021 Jan;38:101830. PMC7750420

Figure.
